ADGRG
Organism: Homo sapiens
Source: CellChatDB, pathway

Members (13):
- ADGRG1, ADGRG6, COL3A1, COL4A1, COL4A2, COL4A3, COL4A4, COL4A5, COL4A6, GAST, LAMA2, PRNP, TGM2